indole-3-acetate inactivation II

6 reactions in ModelSEED biochemistry, ordered through shared intermediates.

1. RXN-3181.c (rxn23840): H2O + Indoleacetate => 2 H+ + 2-indolinone-3-acetate. dG'0 -5.2 +/- 0.6 kcal/mol (eQuilibrator)
2. RXN-3185.c (rxn23844): H2O + 2-oxindole-3-acetyl-asp <=> L-Aspartate + 2-indolinone-3-acetate
3. RXN-2946.c (rxn23822): ATP + L-Aspartate + Indoleacetate <=> PPi + AMP + H+ + IAA-Asp. EC 6.3.-.-; dG'0 -8.9 +/- 0.6 kcal/mol (eQuilibrator)
4. RXN-3184.c (rxn23843): IAA-Asp => 2-oxindole-3-acetyl-asp
5. unnamed reaction (rxn41433): (nothing) => IAA-Asp
6. unnamed reaction (rxn43794): H2O + Indoleacetate + Acceptor <=> 2-indolinone-3-acetate + Donor-H2

Classes: Indole-3-acetate Inactivation; Inactivation; Activation/Inactivation/Interconversion